Data on one enzyme class from the literature (BRENDA) (part 11 of 28)

Enzyme: EC 2.7.11.1: non-specific serine/threonine protein kinase.
Names used in Homo sapiens: KIAA0369 [Matsumoto 1999, Omori 1998]; serine/threonine-protein kinase ULK1 [Okazaki 2000, Kuroyanagi 1998]; serine/threonine kinase 17A [Sanjo 1998]; serine/threonine kinase 17B [Sanjo 1998]; HuCds1 [Brown 1999]; MAP kinase activated protein kinase 2 [Zu 1994, Stokoe 1993]; MAP kinase-activated protein kinase 2 [Zu 1994]; MAPKAP kinase-2 [Stokoe 1993]; death-associated protein kinase 1 [Deiss 1995]; 5'-AMP-activated protein kinase, catalytic alpha-1 chain [Stapleton 1996]; 5'-AMP-activated protein kinase, catalytic alpha-2 chain [Beri 1994, Aguan 1994]; serine/threonine-protein kinase 11 [Westerman 1999, Nakagawa 1998, Jenne 1998, Hemminki 1998, Bignell 1998]; STK11 [Jenne 1998, Yoo 2008, Lee 2010]; casein kinase I, alpha isoform [Fish 1995, Tapia 1994]; casein kinase I, delta isoform [Kusuda 1996]; CSNK1D [Kusuda 1996]; casein kinase I gamma 2 [Kitabayashi 1997]; casein kinase I, gamma 2 isoform [Kitabayashi 1997]; CSNK1G2 [Kitabayashi 1997]; casein kinase 1 gamma1 [Kusuda 2000]; casein kinase I, gamma 1 isoform [Kusuda 2000]; CSNK1G1 [Kusuda 2000]; casein kinase I, gamma 3 isoform [Kusuda 1998]; casein kinase II [Devilat 1993, Litchfield 1990, Lozeman 1990, Meisner 1989, Kenyon 2003]; serine/threonine-protein kinase PAK 3 [Allen 1998]; STE20/SPS1-related proline-alanine rich protein kinase [Johnston 2000]; PAK4 [Abo 1998, Su 2020]; serine/threonine-protein kinase PAK 4 [Abo 1998]; hPAK1 [Brown 1996]; serine/threonine-protein kinase PAK 1 [Brown 1996, Sells 1997]; Pak1 [Sells 1997, Su 2020]; serine/threonine-protein kinase PAK 2 [Benner 1995, Martin 1995a, Martin 1995b]; serine/threonine kinase PRP4 homolog [Kojima 2001b]; homeodomain-interacting protein kinase 2 [Wang 2001a, Li 2000, Hofmann 2003]; protein kinase HIPK2 [Wang 2001a]; Titin, heart isoform N2-B [Labeit 1995, Gautel 1995]; serine/threonine-protein kinase NEK2 [Schultz 1994]; serine/threonine-protein kinase NEK3 [Schultz 1994]; mitotic checkpoint serine/threonine-protein kinase BUB1 [Pangilinan 1997, Cahill 1999, Taylor 1998, Ouyang 1998, Cahill 1998]; mitotic checkpoint serine/threonine-protein kinase BUB1 beta [Cahill 1999, Taylor 1998, Cahill 1998, Davenport 1999, Chan 1998]; mBub1b [Davenport 1999]; hBUBR1 [Chan 1998]; serine/threonine protein kinase 16 [Ohta 2000, Berson 1999, Ligos 1998]; Cdc7Hs protein [Hess 1998]; cell division cycle 7-related protein kinase [Hess 1998, Jiang 1997, Sato 1997]; HsCdc7 [Jiang 1997]; serine/threonine protein kinase 31 [Wang 2001b]
Names used in Homo sapiens: glycogen synthase kinase 3beta [Aoki 2004, Cho 2003]; GSK3beta [Aoki 2004, Bain 2003, Cho 2003, Cho 2004, Stoothoff 2005]; see also EC 2.7.11.26 [Aoki 2004, Cho 2003, Hernandez 2004, Cho 2004, Stoothoff 2005, Zhang 2006, Lambourne 2005]; tau-protein kinase I [Aoki 2004]; TPK I [Aoki 2004]; TSSK5 is a member of the testis-specific serine/threonine kinase family [Chen 2005]; testis-specific serine/threonine kinase [Chen 2005]; TSSK5 [Chen 2005]; 3-phosphoinositide-dependent kinase 1 [Bain 2003]; AMPK [Bain 2003]; checkpoint kinase 1 [Bain 2003]; MAPK-activated protein kinase 2 [Bain 2003]; MAPKAP-K2 [Bain 2003]; PDK1 [Bain 2003, Biondi 2003]; PKBalpha [Bain 2003, Mills 2008]; PKG [Bain 2003]; protein kinase Balpha [Bain 2003, Mills 2008]; S6K1 [Bain 2003, Ragan 2008]; glycogen synthase kinase 3 [Biondi 2003, Kotliarova 2008]; GSK3 [Biondi 2003, Kotliarova 2008]; PKB [Biondi 2003, Cozzone 2008]; HIPK2 [Hofmann 2003]; casein kinase 2 [Mottet 2005, Roosbeek 2004, Hanger 2007, Enerbaeck 2015a, Mohl 2016a, Chan 2016, Herhaus 2015a, Enerbaeck 2015b, Mohl 2016b, Herhaus 2015b]; CK2 [Mottet 2005, Roosbeek 2004, Coito 2004, Pagano 2006, Duncan 2008, Laramas 2007, Hanger 2007, Bolanos-Garcia 2006, Caples 2006, Enerbaeck 2015a, Mohl 2016a, Chan 2016, Herhaus 2015a, Enerbaeck 2015b, Herhaus 2015b]; PKN belongs to the AGC subfamily of protein kinases [Mukai 2003]; PKN [Mukai 2003]; NDR protein kinase [Tamaskovic 2003]; NDR1 [Tamaskovic 2003, Fukasawa 2015a, Fukasawa 2015b]; nuclear Dbf2-related protein kinase [Tamaskovic 2003]; glycogen synthase kinase-3 [Hernandez 2004, Zhang 2006]; GSK-3 [Hernandez 2004, Zhang 2006]; GSK-3beta [Hernandez 2004, Hanger 2007]; glycogen synthase kinase 3 beta [Cho 2004, Stoothoff 2005]; CKII [Kenyon 2003]; 90S6K [Coito 2004]; SGK1 [Coito 2004]; STE [Coito 2004]; PKD2 belongs to the PKD family of serine/threonine kinases [Auer 2005]; PKD2 [Auer 2005]; protein kinase D2 [Auer 2005]; glycogen synthase kinase-3alphabeta [Lambourne 2005]; serine/threonine protein kinase [Spiridonov 2005, Haraga 2006, Kim 2016, An 2013a]; SSTK [Spiridonov 2005]; casein kinase 1alpha [Willets 2003]; CK1alpha [Willets 2003, Cheong 2011]; casein kinase-II [Ahn 2006]; protein casein kinase II [Ahn 2006]; protein kinase CK2 [Pagano 2006, Duncan 2008, Laramas 2007, Guerra 2006, Bolanos-Garcia 2006, Caples 2006]; serine/threonine kinase [Yan 2007, Cozzone 2008, Maloverjan 2010, Calamaras 2012, Asano 2011]; SPAK/STE20 [Yan 2007]; SPS1-related proline alanine-rich kinase [Yan 2007]

References:
[Matsumoto 1999] Matsumoto, N.; Pilz, D.T.; Ledbetter, D.H. Genomic structure, chromosomal mapping, and expression pattern of human DCAMKL1 (KIAA0369), a homologue of DCX (XLIS) (1999), Genomics, 56, 179-183.
[Omori 1998] Omori, Y.; Suzuki, M.; Ozaki, K.; Harada, Y.; Nakamura, Y.; Takahashi, E.; Fujiwara, T. Expression and chromosomal localization of KIAA0369, a putative kinase structurally related to Doublecortin (1998), J. Hum. Genet., 43, 169-177.
[Okazaki 2000] Okazaki, N.; Yan, J.; Yuasa, S.; Ueno, T.; Kominami, E.; Masuho, Y.; Koga, H.; Muramatsu, M. Interaction of the Unc-51-like kinase and microtubule-associated protein light chain 3 related proteins in the brain: possible role of vesicular transport in axonal elongation (2000), Brain Res. Mol. Brain Res., 85, 1-12.
[Kuroyanagi 1998] Kuroyanagi, H.; Yan, J.; Seki, N.; Yamanouchi, Y.; Suzuki, Y.; Takano, T.; Muramatsu, M.; Shirasawa, T. Human ULK1, a novel serine/threonine kinase related to UNC-51 kinase of Caenorhabditis elegans: cDNA cloning, expression, and chromosomal assignment (1998), Genomics, 51, 76-85.
[Sanjo 1998] Sanjo, H.; Kawai, T.; Akira, S. DRAKs, novel serine/threonine kinases related to death-associated protein kinase that trigger apoptosis (1998), J. Biol. Chem., 273, 29066-29071.
[Brown 1999] Brown, A.L.; Lee, C.H.; Schwarz, J.K.; Mitiku, N.; Piwnica-Worms, H.; Chung, J.H. A human Cds1-related kinase that functions downstream of ATM protein in the cellular response to DNA damage (1999), Proc. Natl. Acad. Sci. USA, 96, 3745-3750.
[Zu 1994] Zu, Y.L.; Wu, F.; Gilchrist, A.; Ai, Y.; Labadia, M.E.; Huang, C.K. The primary structure of a human MAP kinase activated protein kinase 2 (1994), Biochem. Biophys. Res. Commun., 200, 1118-1124.
[Stokoe 1993] Stokoe, D.; Caudwell, B.; Cohen, P.T.; Cohen, P. The substrate specificity and structure of mitogen-activated protein (MAP) kinase-activated protein kinase-2 (1993), Biochem. J., 296, 843-849.
[Deiss 1995] Deiss, L.P.; Feinstein, E.; Berissi, H.; Cohen, O.; Kimchi, A. Identification of a novel serine/threonine kinase and a novel 15-kD protein as potential mediators of the gamma interferon-induced cell death (1995), Genes Dev., 9, 15-30.
[Stapleton 1996] Stapleton, D.; Mitchelhill, K.I.; Gao, G.; Widmer, J.; Michell, B.J.; Teh, T.; House, C.M.; Fernandez, C.S.; Cox, T.; Witters, L.A.; Kemp, B.E. Mammalian AMP-activated protein kinase subfamily (1996), J. Biol. Chem., 271, 611-614.
[Beri 1994] Beri, R.K.; Marley, A.E.; See, C.G.; Sopwith, W.F.; Aguan, K.; Carling, D.; Scott, J.; Carey, F. Molecular cloning, expression and chromosomal localisation of human AMP-activated protein kinase (1994), FEBS Lett., 356, 117-121.
[Aguan 1994] Aguan, K.; Scott, J.; See, C.G.; Sarkar, N.H. Characterization and chromosomal localization of the human homologue of a rat AMP-activated protein kinase-encoding gene: a major regulator of lipid metabolism in mammals (1994), Gene, 149, 345-350.
[Westerman 1999] Westerman, A.M.; Entius, M.M.; Boor, P.P.; Koole, R.; de Baar, E.; Offerhaus, G.J.; Lubinski, J.; Lindhout, D.; Halley, D.J.; de Rooij, F.W.; Wilson, J.H. Novel mutations in the LKB1/STK11 gene in Dutch Peutz-Jeghers families (1999), Hum. Mutat., 13, 476-481.
[Nakagawa 1998] Nakagawa, H.; Koyama, K.; Miyoshi, Y.; Ando, H.; Baba, S.; Watatani, M.; Yasutomi, M.; Matsuura, N.; Monden, M.; Nakamura, Y. Nine novel germline mutations of STK11 in ten families with Peutz-Jeghers syndrome (1998), Hum. Genet., 103, 168-172.
[Jenne 1998] Jenne, D.E.; Reimann, H.; Nezu, J.; Friedel, W.; Loff, S.; Jeschke, R.; Muller, O.; Back, W.; Zimmer, M. Peutz-Jeghers syndrome is caused by mutations in a novel serine threonine kinase (1998), Nat. Genet., 18, 38-43.
[Hemminki 1998] Hemminki, A.; Markie, D.; Tomlinson, I.; et al. A serine/threonine kinase gene defective in Peutz-Jeghers syndrome (1998), Nature, 391, 184-187.
[Bignell 1998] Bignell, G.R.; Barfoot, R.; Seal, S.; Collins, N.; Warren, W.; Stratton, M.R. Low frequency of somatic mutations in the LKB1/Peutz-Jeghers syndrome gene in sporadic breast cancer (1998), Cancer Res., 58, 1384-1386.
[Fish 1995] Fish, K.J.; Cegielska, A.; Getman, M.E.; Landes, G.M.; Virshup, D.M. Isolation and characterization of human casein kinase I epsilon (CKI), a novel member of the CKI gene family (1995), J. Biol. Chem., 270, 14875-14883.
[Tapia 1994] Tapia, C.; Featherstone, T.; Gomez, C.; Taillon-Miller, P.; Allende, C.C.; Allende, J.E. Cloning and chromosomal localization of the gene coding for human protein kinase CK1 (1994), FEBS Lett., 349, 307-312.
[Kusuda 1996] Kusuda, J.; Hidari, N.; Hirai, M.; Hashimoto, K. Sequence analysis of the cDNA for the human casein kinase I delta (CSNK1D) gene and its chromosomal localization (1996), Genomics, 32, 140-143.
[Kitabayashi 1997] Kitabayashi, A.N.; Kusuda, J.; Hirai, M.; Hashimoto, K. Cloning and chromosomal mapping of human casein kinase I gamma 2 (CSNK1G2) (1997), Genomics, 46, 133-137.
[Kusuda 2000] Kusuda, J.; Hirai, M.; Tanuma, R.; Hashimoto, K. Cloning, expression analysis and chromosome mapping of human casein kinase 1 gamma1 (CSNK1G1): identification of two types of cDNA encoding the kinase protein associated with heterologous carboxy-terminal sequences (2000), Cytogenet. Cell Genet., 90, 298-302.
[Kusuda 1998] Kusuda, J.; Hirai, M.; Toyoda, A.; Tanuma, R.; Hashimoto, K. Cloning and chromosome mapping of the human casein kinase I gamma3 gene (CSNK1G3) (1998), Cytogenet. Cell Genet., 83, 101-103.
[Devilat 1993] Devilat, I.; Carvallo, P. Structure and sequence of an intronless gene for human casein kinase II-alpha subunit (1993), FEBS Lett., 316, 114-118.
[Litchfield 1990] Litchfield, D.W.; Lozeman, F.J.; Piening, C.; Sommercorn, J.; Takio, K.; Walsh, K.A.; Krebs, E.G. Subunit structure of casein kinase II from bovine testis. Demonstration that the alpha and alpha' subunits are distinct polypeptides (1990), J. Biol. Chem., 265, 7638-7644.
[Lozeman 1990] Lozeman, F.J.; Litchfield, D.W.; Piening, C.; Takio, K.; Walsh, K.A.; Krebs, E.G. Isolation and characterization of human cDNA clones encoding the alpha and the alpha' subunits of casein kinase II (1990), Biochemistry, 29, 8436-8447.
[Meisner 1989] Meisner, H.; Heller-Harrison, R.; Buxton, J.; Czech, M.P. Molecular cloning of the human casein kinase II alpha subunit (1989), Biochemistry, 28, 4072-4076.
[Allen 1998] Allen, K.M.; Gleeson, J.G.; Bagrodia, S.; Partington, M.W.; MacMillan, J.C.; Cerione, R.A.; Mulley, J.C.; Walsh, C.A. PAK3 mutation in nonsyndromic X-linked mental retardation (1998), Nat. Genet., 20, 25-30.
[Johnston 2000] Johnston, A.M.; Naselli, G.; Gonez, L.J.; Martin, R.M.; Harrison, L.C.; DeAizpurua, H.J. SPAK, a STE20/SPS1-related kinase that activates the p38 pathway (2000), Oncogene, 19, 4290-4297.
[Abo 1998] Abo, A.; Qu, J.; Cammarano, M.S.; Dan, C.; Fritsch, A.; Baud, V.; Belisle, B.; Minden, A. PAK4, a novel effector for Cdc42Hs, is implicated in the reorganization of the actin cytoskeleton and in the formation of filopodia (1998), EMBO J., 17, 6527-6540.
[Brown 1996] Brown, J.L.; Stowers, L.; Baer, M.; Trejo, J.; Coughlin, S.; Chant, J. Human Ste20 homologue hPAK1 links GTPases to the JNK MAP kinase pathway (1996), Curr. Biol., 6, 598-605.
[Sells 1997] Sells, M.A.; Knaus, U.G.; Bagrodia, S.; Ambrose, D.M.; Bokoch, G.M.; Chernoff, J. Human p21-activated kinase (Pak1) regulates actin organization in mammalian cells (1997), Curr. Biol., 7, 202-210.
[Benner 1995] Benner, G.E.; Dennis, P.B.; Masaracchia, R.A. Activation of an S6/H4 kinase (PAK 65) from human placenta by intramolecular and intermolecular autophosphorylation (1995), J. Biol. Chem., 270, 21121-21128.
[Martin 1995a] Martin, G.A.; Bollag, G.; McCormick, F.; Abo, A. A novel serine kinase activated by rac1/CDC42Hs-dependent autophosphorylation is related to PAK65 and STE20 (1995), EMBO J., 14, 1970-1978.
[Martin 1995b] Martin, G.A.; Bollag, G.; McCormick, F.; Abo, A. A novel serine kinase activated by rac1/CDC42Hs-dependent autophosphorylation is related to PAK65 and STE20 (1995), EMBO J., 14, 4385.
[Kojima 2001b] Kojima, T.; Zama, T.; Wada, K.; Onogi, H.; Hagiwara, M. Cloning of human PRP4 reveals interaction with Clk1 (2001), J. Biol. Chem., 276, 32247-32256.
[Wang 2001a] Wang, Y.; Hofmann, T.G.; Runkel, L.; Haaf, T.; Schaller, H.; Debatin, K.; Hug, H. Isolation and characterization of cDNAs for the protein kinase HIPK2 (2001), Biochim. Biophys. Acta, 1518, 168-172.
[Li 2000] Li, X.; Wang, Y.; Debatin, K.M.; Hug, H. The serine/threonine kinase HIPK2 interacts with TRADD, but not with CD95 or TNF-R1 in 293T cells (2000), Biochem. Biophys. Res. Commun., 277, 513-517.
[Labeit 1995] Labeit, S.; Kolmerer, B. Titins: giant proteins in charge of muscle ultrastructure and elasticity (1995), Science, 270, 293-296.
[Gautel 1995] Gautel, M.; Castiglione Morelli, M.A.; Pfuhl, M.; Motta, A.; Pastore, A. A calmodulin-binding sequence in the C-terminus of human cardiac titin kinase (1995), Eur. J. Biochem., 230, 752-759.
[Schultz 1994] Schultz, S.J.; Fry, A.M.; Sutterlin, C.; Ried, T.; Nigg, E.A. Cell cycle-dependent expression of Nek2, a novel human protein kinase related to the NIMA mitotic regulator of Aspergillus nidulans (1994), Cell Growth Differ., 5, 625-635.
[Pangilinan 1997] Pangilinan, F.; Li, Q.; Weaver, T.; Lewis, B.C.; Dang, C.V.; Spencer, F. Mammalian BUB1 protein kinases: map positions and in vivo expression (1997), Genomics, 46, 379-388.
[Cahill 1999] Cahill, D.P.; da Costa, L.T.; Carson-Walter, E.B.; Kinzler, K.W.; Vogelstein, B.; Lengauer, C. Characterization of MAD2B and other mitotic spindle checkpoint genes (1999), Genomics, 58, 181-187.
[Taylor 1998] Taylor, S.S.; Ha, E.; McKeon, F. The human homologue of Bub3 is required for kinetochore localization of Bub1 and a Mad3/Bub1-related protein kinase (1998), J. Cell. Biol., 142, 1-11.
[Ouyang 1998] Ouyang, B.; Lan, Z.; Meadows, J.; Pan, H.; Fukasawa, K.; Li, W.; Dai, W. Human Bub1: a putative spindle checkpoint kinase closely linked to cell proliferation (1998), Cell Growth Differ., 9, 877-885.
[Cahill 1998] Cahill, D.P.; Lengauer, C.; Yu, J.; Riggins, G.J.; Willson, J.K.; Markowitz, S.D.; Kinzler, K.W.; Vogelstein, B. Mutations of mitotic checkpoint genes in human cancers (1998), Nature, 392, 300-303.
[Davenport 1999] Davenport, J.W.; Fernandes, E.R.; Harris, L.D.; Neale, G.A.; Goorha, R. The mouse mitotic checkpoint gene bub1b, a novel bub1 family member, is expressed in a cell cycle-dependent manner (1999), Genomics, 55, 113-117.
[Chan 1998] Chan, G.K.; Schaar, B.T.; Yen, T.J. Characterization of the kinetochore binding domain of CENP-E reveals interactions with the kinetochore proteins CENP-F and hBUBR1 (1998), J. Cell. Biol., 143, 49-63.
[Ohta 2000] Ohta, S.; Takeuchi, M.; Deguchi, M.; Tsuji, T.; Gahara, Y.; Nagata, K. A novel transcriptional factor with Ser/Thr kinase activity involved in the transforming growth factor (TGF)-beta signalling pathway (2000), Biochem. J., 350, 395-404.
[Berson 1999] Berson, A.E.; Young, C.; Morrison, S.L.; Fujii, G.H.; Sheung, J.; Wu, B.; Bolen, J.B.; Burkhardt, A.L. Identification and characterization of a myristylated and palmitylated serine/threonine protein kinase (1999), Biochem. Biophys. Res. Commun., 259, 533-538.
[Ligos 1998] Ligos, J.M.; Gerwin, N.; Fernandez, P.; Gutierrez-Ramos, J.C.; Bernad, A. Cloning, expression analysis, and functional characterization of PKL12, a member of a new subfamily of ser/thr kinases (1998), Biochem. Biophys. Res. Commun., 249, 380-384.
[Hess 1998] Hess, G.F.; Drong, R.F.; Weiland, K.L.; Slightom, J.L.; Sclafani, R.A.; Hollingsworth, R.E. A human homolog of the yeast CDC7 gene is overexpressed in some tumors and transformed cell lines (1998), Gene, 211, 133-140.
[Jiang 1997] Jiang, W.; Hunter, T. Identification and characterization of a human protein kinase related to budding yeast Cdc7p (1997), Proc. Natl. Acad. Sci. USA, 94, 14320-14325.
[Sato 1997] Sato, N.; Arai, K.; Masai, H. Human and Xenopus cDNAs encoding budding yeast Cdc7-related kinases: in vitro phosphorylation of MCM subunits by a putative human homologue of Cdc7 (1997), EMBO J., 16, 4340-4351.
[Wang 2001b] Wang, P.J.; McCarrey, J.R.; Yang, F.; Page, D.C. An abundance of X-linked genes expressed in spermatogonia (2001), Nat. Genet., 27, 422-426.
[Aoki 2004] Aoki, M.; Yokota, T.; Sugiura, I.; Sasaki, C.; Hasegawa, T.; Okumura, C.; Ishiguro, K.; Kohno, T.; Sugio, S.; Matsuzaki, T. Structural insight into nucleotide recognition in tau-protein kinase I/glycogen synthase kinase 3 beta (2004), Acta Crystallogr. Sect. D, 60, 439-446.
[Chen 2005] Chen, X.; Lin, G.; Wei, Y.; Hexige, S.; Niu, Y.; Liu, L.; Yang, C.; Yu, L. TSSK5, a novel member of the testis-specific serine/threonine kinase family, phosphorylates CREB at Ser-133, and stimulates the CRE/CREB responsive pathway (2005), Biochem. Biophys. Res. Commun., 333, 742-749.
[Bain 2003] Bain, J.; McLauchlan, H.; Elliott, M.; Cohen, P. The specificities of protein kinase inhibitors: an update (2003), Biochem. J., 371, 199-204.
[Biondi 2003] Biondi, R.M.; Nebreda, A.R. Signalling specificity of Ser/Thr protein kinases through docking-site-mediated interactions (2003), Biochem. J., 372, 1-13.
[Hofmann 2003] Hofmann, T.G.; Stollberg, N.; Schmitz, M.L.; Will, H. HIPK2 regulates transforming growth factor-beta-induced c-Jun NH(2)-terminal kinase activation and apoptosis in human hepatoma cells (2003), Cancer Res., 63, 8271-8277.
[Mottet 2005] Mottet, D.; Ruys, S.P.; Demazy, C.; Raes, M.; Michiels, C. Role for casein kinase 2 in the regulation of HIF-1 activity (2005), Int. J. Cancer, 117, 764-774.
[Mukai 2003] Mukai, H. The structure and function of PKN, a protein kinase having a catalytic domain homologous to that of PKC (2003), J. Biochem., 133, 17-27.
[Cho 2003] Cho, J.H.; Johnson, G.V. Glycogen synthase kinase 3beta phosphorylates tau at both primed and unprimed sites. Differential impact on microtubule binding (2003), J. Biol. Chem., 278, 187-193.
[Tamaskovic 2003] Tamaskovic, R.; Bichsel, S.J.; Rogniaux, H.; Stegert, M.R.; Hemmings, B.A. Mechanism of Ca2+-mediated regulation of NDR protein kinase through autophosphorylation and phosphorylation by an upstream kinase (2003), J. Biol. Chem., 278, 6710-6718.
[Roosbeek 2004] Roosbeek, S.; Peelman, F.; Verhee, A.; Labeur, C.; Caster, H.; Lensink, M.F.; Cirulli, C.; Grooten, J.; Cochet, C.; Vandekerckhove, J.; Amoresano, A.; Chimini, G.; Tavernier, J.; Rosseneu, M. Phosphorylation by protein kinase CK2 modulates the activity of the ATP binding cassette A1 transporter (2004), J. Biol. Chem., 279, 37779-37788.
[Hernandez 2004] Hernandez, F.; Perez, M.; Lucas, J.J.; Mata, A.M.; Bhat, R.; Avila, J. Glycogen synthase kinase-3 plays a crucial role in tau exon 10 splicing and intranuclear distribution of SC35. Implications for Alzheimer's disease (2004), J. Biol. Chem., 279, 3801-3806.
[Cho 2004] Cho, J.H.; Johnson, G.V. Glycogen synthase kinase 3 beta induces caspase-cleaved tau aggregation in situ (2004), J. Biol. Chem., 279, 54716-54723.
[Stoothoff 2005] Stoothoff, W.H.; Cho, J.H.; McDonald, R.P.; Johnson, G.V. FRAT-2 preferentially increases glycogen synthase kinase 3 beta-mediated phosphorylation of primed sites, which results in enhanced tau phosphorylation (2005), J. Biol. Chem., 280, 270-276.
[Kenyon 2003] Kenyon, T.K.; Homan, E.; Storlie, J.; Ikoma, M.; Grose, C. Comparison of varicella-zoster virus ORF47 protein kinase and casein kinase II and their substrates (2003), J. Med. Virol., 70 Suppl 1, S95-102.
[Zhang 2006] Zhang, Y.; Li, H.L.; Wang, D.L.; Liu, S.J.; Wang, J.Z. A transitory activation of protein kinase-A induces a sustained tau hyperphosphorylation at multiple sites in N2a cells-imply a new mechanism in Alzheimer pathology (2006), J. Neural Transm., 2, 1-11.
[Coito 2004] Coito, C.; Diamond, D.L.; Neddermann, P.; Korth, M.J.; Katze, M.G. High-throughput screening of the yeast kinome: identification of human serine/threonine protein kinases that phosphorylate the hepatitis C virus NS5A protein (2004), J. Virol., 78, 3502-3513.
[Auer 2005] Auer, A.; von Blume, J.; Sturany, S.; von Wichert, G.; Van Lint, J.; Vandenheede, J.; Adler, G.; Seufferlein, T. Role of the regulatory domain of protein kinase D2 in phorbol ester binding, catalytic activity, and nucleocytoplasmic shuttling (2005), Mol. Biol. Cell, 16, 4375-4385.
[Lambourne 2005] Lambourne, S.L.; Sellers, L.A.; Bush, T.G.; Choudhury, S.K.; Emson, P.C.; Suh, Y.H.; Wilkinson, L.S. Increased tau phosphorylation on mitogen-activated protein kinase consensus sites and cognitive decline in transgenic models for Alzheimer's disease and FTDP-17: evidence for distinct molecular processes underlying tau abnormalities (2005), Mol. Cell. Biol., 25, 278-293.
[Spiridonov 2005] Spiridonov, N.A.; Wong, L.; Zerfas, P.M.; Starost, M.F.; Pack, S.D.; Paweletz, C.P.; Johnson, G.R. Identification and characterization of SSTK, a serine/threonine protein kinase essential for male fertility (2005), Mol. Cell. Biol., 25, 4250-4261.
[Willets 2003] Willets, J.M.; Mistry, R.; Nahorski, S.R.; Challiss, R.A. Specificity of G protein-coupled receptor kinase 6-mediated phosphorylation and regulation of single-cell M3 muscarinic acetylcholine receptor signaling (2003), Mol. Pharmacol., 64, 1059-1068.
[Ahn 2006] Ahn, B.H.; Min, G.; Bae, Y.S.; Min do, S. Phospholipase D is activated and phosphorylated by casein kinase-II in human U87 astroglioma cells (2006), Exp. Mol. Med., 38, 55-62.
[Pagano 2006] Pagano, M.A.; Cesaro, L.; Meggio, F.; Pinna, L.A. Protein kinase CK2: a newcomer in the druggable kinome (2006), Biochem. Soc. Trans., 34, 1303-1306.
[Yan 2007] Yan, Y.; Nguyen, H.; Dalmasso, G.; Sitaraman, S.V.; Merlin, D. Cloning and characterization of a new intestinal inflammation-associated colonic epithelial Ste20-related protein kinase isoform (2007), Biochim. Biophys. Acta, 1769, 106-116.
[Duncan 2008] Duncan, J.S.; Litchfield, D.W. Too much of a good thing: The role of protein kinase CK2 in tumorigenesis and prospects for therapeutic inhibition of CK2 (2008), Biochim. Biophys. Acta, 1784, 33-47.
[Haraga 2006] Haraga, A.; Miller, S.I. A Salmonella type III secretion effector interacts with the mammalian serine/threonine protein kinase PKN1 (2006), Cell. Microbiol., 8, 837-846.
[Laramas 2007] Laramas, M.; Pasquier, D.; Filhol, O.; Ringeisen, F.; Descotes, J.L.; Cochet, C. Nuclear localization of protein kinase CK2 catalytic subunit (CK2alpha) is associated with poor prognostic factors in human prostate cancer (2007), Eur. J. Cancer, 43, 928-934.
[Guerra 2006] Guerra, B. Protein kinase CK2 subunits are positive regulators of AKT kinase (2006), Int. J. Oncol., 28, 685-693.
[Hanger 2007] Hanger, D.P.; Byers, H.L.; Wray, S.; Leung, K.Y.; Saxton, M.J.; Seereeram, A.; Reynolds, C.H.; Ward, M.A.; Anderton, B.H. Novel phosphorylation sites in tau from Alzheimer brain support a role for casein kinase 1 in disease pathogenesis (2007), J. Biol. Chem., 282, 23645-23654.
[Bolanos-Garcia 2006] Bolanos-Garcia, V.M.; Fernandez-Recio, J.; Allende, J.E.; Blundell, T.L. Identifying interaction motifs in CK2beta - a ubiquitous kinase regulatory subunit (2006), Trends Biochem. Sci., 31, 654-661.
[Caples 2006] Caples, M.J.; Clements, J.E.; Barber, S.A. Protein kinase CK2 phosphorylates the Nef protein from a neurovirulent simian immunodeficiency virus (2006), Virology, 348, 156-164.
[Yoo 2008] Yoo, J.H.; Yoo, J.H.; Choi, Y.J.; Kang, J.G.; Sun, Y.K.; Ki, C.S.; Lee, K.A.; Choi, J.R. A novel de novo mutation in the serine-threonine kinase STK11 gene in a Korean patient with Peutz-Jeghers syndrome (2008), BMC Med. genet., 9, 44.
[Kotliarova 2008] Kotliarova, S.; Pastorino, S.; Kovell, L.C.; Kotliarov, Y.; Song, H.; Zhang, W.; Bailey, R.; Maric, D.; Zenklusen, J.C.; Lee, J.; Fine, H.A. Glycogen synthase kinase-3 inhibition induces glioma cell death through c-MYC, nuclear factor-kappaB, and glucose regulation (2008), Cancer Res., 68, 6643-6651.
[Mills 2008] Mills, S.J.; Vandeput, F.; Trusselle, M.N.; Safrany, S.T.; Erneux, C.; Potter, B.V. Benzene polyphosphates as tools for cell signalling: inhibition of inositol 1,4,5-trisphosphate 5-phosphatase and interaction with the pH domain of protein kinase Balpha (2008), ChemBioChem, 9, 1757-1766.
[Cozzone 2008] Cozzone, D.; Froejdoe, S.; Disse, E.; Debard, C.; Laville, M.; Pirola, L.; Vidal, H. Isoform-specific defects of insulin stimulation of Akt/protein kinase B (PKB) in skeletal muscle cells from type 2 diabetic patients (2008), Diabetologia, 51, 512-521.
[Ragan 2008] Ragan, T.J.; Ross, D.B.; Keshwani, M.M.; Harris, T.K. Expression, purification, and characterization of a structurally disordered and functional C-terminal autoinhibitory domain (AID) of the 70 kDa 40S ribosomal protein S6 kinase-1 (S6K1) (2008), Protein Expr. Purif., 57, 271-279.
[Lee 2010] Lee, C.H.; Liu, C.M.; Wen, C.C.; Chang, S.M.; Hwu, H.G. Genetic copy number variants in sib pairs both affected with schizophrenia (2010), J. Biomed. Sci., 17, 2-2.
[Maloverjan 2010] Maloverjan, A.; Piirsoo, M.; Michelson, P.; Kogerman, P.; Osterlund, T. Identification of a novel serine/threonine kinase ULK3 as a positive regulator of Hedgehog pathway (2010), Exp. Cell Res., 316, 627-637.
[Cheong 2011] Cheong, J.; Virshup, D. Casein kinase 1: complexity in the family (2011), Int. J. Biochem. Cell Biol., 43, 465-469.
[Calamaras 2012] Calamaras, T.; Lee, C.; Lan, F.; Ido, Y.; Siwik, D.; Colucci, W. Post-translational modification of serine/threonine kinase LKB1 via adduction of the reactive lipid species 4-hydroxy-trans-2-nonenal (HNE) at lysine residue 97 directly inhibits kinase activity (2012), J. Biol. Chem., 287, 42400-42406.
[Asano 2011] Asano, J.; Nakano, A.; Oda, A.; Amou, H.; Hiasa, M.; Takeuchi, K.; Miki, H.; Nakamura, S.; Harada, T.; Fujii, S.; Kagawa, K.; Endo, I.; Yata, K.; Sakai, A.; Ozaki, S.; Matsumoto, T.; Abe, M. The serine/threonine kinase Pim-2 is a novel anti-apoptotic mediator in myeloma cells (2011), Leukemia, 25, 1182-1188.
[Kim 2016] Kim, S.; Ezhilarasan, R.; Phillips, E.; Gallego-Perez, D.; Sparks, A.; Taylor, D.; Ladner, K.; Furuta, T.; Sabit, H.; Chhipa, R.; Cho, J.; Mohyeldin, A.; Beck, S.; Kurozumi, K.; Kuroiwa, T.; Iwata, R.; Asai, A.; Kim, J.; Sulman, E.; Cheng, S.; Lee, L.; Na Serine/threonine kinase MLK4 determines mesenchymal identity in glioma stem cells in an NF-kappaB-dependent manner (2016), Cancer Cell, 29, 201-213.
[Enerbaeck 2015a] Enerbaeck, S. Casein kinase 2 - A kinase that inhibits brown fat formation (2015), Cell Metab., 22, 958-959.
[Fukasawa 2015a] Fukasawa, T.; Enomoto, A.; Miyagawa, K. Serine-threonine kinase 38 regulates CDC25A stability and the DNA damage-induced G2/M checkpoint (2015), Cell. Signal., 27, 1569-1575.
[Mohl 2016a] Mohl, B.; Roy, P. Cellular casein kinase 2 and protein phosphatase 2A modulate replication site assembly of bluetongue virus (2016), J. Biol. Chem., 291, 14566-14574.
[Chan 2016] Chan, T.; Cheung, F.; Zheng, J.; Lu, X.; Zhu, L.; Grewal, T.; Murray, M.; Zhou, F. Casein kinase 2 is a novel regulator of the human organic anion transporting polypeptide 1A2 (OATP1A2) trafficking (2016), Mol. Pharm., 13, 144-154.
[Herhaus 2015a] Herhaus, L.; Perez-Oliva, A.; Cozza, G.; Gourlay, R.; Weidlich, S.; Campbell, D.; Pinna, L.; Sapkota, G. Casein kinase 2 (CK2) phosphorylates the deubiquitylase OTUB1 at Ser16 to trigger its nuclear localization (2015), Sci. Signal., 8, ra35.
[An 2013a] An, N.; Lin, Y.; Mahajan, S.; Kellner, J.; Wang, Y.; Li, Z.; Kraft, A.; Kang, Y. Pim1 serine/threonine kinase regulates the number and functions of murine hematopoietic stem cells (2013), Stem Cells, 31, 1202-1212.
[Enerbaeck 2015b] Enerbaeck, S. Casein kinase 2 - a kinase that inhibits brown fat formation (2015), Cell Metab., 22, 958-959 .
[Fukasawa 2015b] Fukasawa, T.; Enomoto, A.; Miyagawa, K. Serine-threonine kinase 38 regulates CDC25A stability and the DNA damage-induced G2/M checkpoint (2015), Cell. Signal., 27, 1569-1575 .
[Mohl 2016b] Mohl, B.; Roy, P. Cellular casein kinase 2 and protein phosphatase 2A modulate replication site assembly of bluetongue virus (2016), J. Biol. Chem., 291, 14566-14574 .
[Herhaus 2015b] Herhaus, L.; Perez-Oliva, A.; Cozza, G.; Gourlay, R.; Weidlich, S.; Campbell, D.; Pinna, L.; Sapkota, G. Casein kinase 2 (CK2) phosphorylates the deubiquitylase OTUB1 at Ser16 to trigger its nuclear localization (2015), Sci. Signal., 8, ra35.
[Su 2020] Su, Y.; Song, P.; Wang, H.; Hu, B.; Wang, J.; Cheng, M. Precise design of highly isoform-selective p21-activated kinase 4 inhibitors computational insights into the selectivity mechanism through molecular dynamics simulation and binding free energy calculation (2020), J. Biomol. Struct. Dyn., 38, 3825-3837 .